RHEA:22680: dCTP deaminase (part 2 of 2)

Enzyme classification: EC 3.5.4.13, dCTP deaminase
Equation: dCTP + H2O + H(+) = dUTP + NH4(+)
Left side:
- dCTP [dCTP(4−)]: CHEBI:61481; formula C9H12N3O13P3, charge -4; SMILES Nc1ccn([C@H]2C[C@H](O)[C@@H](COP(=O)([O-])OP(=O)([O-])OP(=O)([O-])[O-])O2)c(=O)n1
- H2O [water]: CHEBI:15377; formula H2O, charge 0; SMILES O
- H(+) [hydron]: CHEBI:15378; formula H, charge 1; SMILES [H+]
Right side:
- dUTP [dUTP(4−)]: CHEBI:61555; formula C9H11N2O14P3, charge -4; SMILES O=c1ccn([C@H]2C[C@H](O)[C@@H](COP(=O)([O-])OP(=O)([O-])OP(=O)([O-])[O-])O2)c(=O)[nH]1
- NH4(+) [ammonium]: CHEBI:28938; formula H4N, charge 1; SMILES [NH4+]
Reaction SMILES (left to right): NC1=NC(=O)N([C@H]2C[C@H](O)[C@@H](COP(=O)([O-])OP(=O)([O-])OP(=O)([O-])[O-])O2)C=C1.[H]O[H].[H+]>>O=C1C=CN([C@H]2C[C@H](O)[C@@H](COP(=O)([O-])OP(=O)([O-])OP(=O)([O-])[O-])O2)C(=O)N1.[H][N+]([H])([H])[H]
Status: approved, chemically balanced.
Gene Ontology function: GO:0008829 dCTP deaminase activity
Cross-references: EcoCyc DCTP-DEAM-RXN; MetaCyc DCTP-DEAM-RXN; KEGG R02325

- Klebsiella variicola (strain 342) (Klebsiella pneumoniae): dcd, dCTP deaminase (B5XT28; by sequence model)
- Korarchaeum cryptofilum (strain OPF8): dcd, dCTP deaminase (B1L7R6; by sequence model)
- Koribacter versatilis (strain Ellin345): dcd, dCTP deaminase (Q1ISG1; by sequence model)
- Laribacter hongkongensis (strain HLHK9): dcd, dCTP deaminase (C1D4P1; by sequence model)
- Legionella pneumophila (strain Lens): dcd, dCTP deaminase (Q5WSJ3; by sequence model)
- Legionella pneumophila (strain Paris): dcd, dCTP deaminase (Q5X0R9; by sequence model)
- Legionella pneumophila subsp. pneumophila (strain Philadelphia 1 / ATCC 33152 / DSM 7513): dcd, dCTP deaminase (Q5ZRC6; by sequence model)
- Leptothrix cholodnii (strain ATCC 51168 / LMG 8142 / SP-6) (Leptothrix discophora (strain SP-6)): dcd, dCTP deaminase (B1XWK4; by sequence model)
- Macaca fascicularis (Crab-eating macaque) (Cynomolgus monkey): CDADC1, dCTP deaminase (Q4R683; physiological direction left-to-right; by similarity)
- Mannheimia succiniciproducens (strain KCTC 0769BP / MBEL55E): dcd, dCTP deaminase (Q65S72; by sequence model)
- Marinobacter nauticus (strain ATCC 700491 / DSM 11845 / VT8) (Marinobacter aquaeolei): dcd, dCTP deaminase (A1TZ68; by sequence model)
- Marinomonas sp. (strain MWYL1): dcd, dCTP deaminase (A6VVJ7; by sequence model)
- Metallosphaera sedula (strain ATCC 51363 / DSM 5348 / JCM 9185 / NBRC 15509 / TH2): dcd, dCTP deaminase (A4YD26; by sequence model)
- Methylacidiphilum infernorum (isolate V4) (Methylokorus infernorum (strain V4)): dcd, dCTP deaminase (B3DX06; by sequence model)
- Methylococcus capsulatus (strain ATCC 33009 / NCIMB 11132 / Bath): dcd, dCTP deaminase (Q60CV1; by sequence model)
- Mus musculus (Mouse): Cdadc1, dCTP deaminase (Q8BMD5; physiological direction left-to-right; by similarity)
- Natronomonas pharaonis (strain ATCC 35678 / DSM 2160 / CIP 103997 / JCM 8858 / NBRC 14720 / NCIMB 2260 / Gabara) (Halobacterium pharaonis): dcd, dCTP deaminase (Q3IMI4; by sequence model)
- Nautilia profundicola (strain ATCC BAA-1463 / DSM 18972 / AmH): dcd, dCTP deaminase (B9L789; by sequence model)
- Neisseria gonorrhoeae (strain ATCC 700825 / FA 1090): dcd, dCTP deaminase (Q5F9H3; by sequence model)
- Neisseria gonorrhoeae (strain NCCP11945): dcd, dCTP deaminase (B4RKC9; by sequence model)
- Neisseria meningitidis serogroup A / serotype 4A (strain DSM 15465 / Z2491): dcd, dCTP deaminase (P63903; by sequence model)
- Neisseria meningitidis serogroup B (strain ATCC BAA-335 / MC58): dcd, dCTP deaminase (P63904; by sequence model)
- Neisseria meningitidis serogroup C (strain 053442): dcd, dCTP deaminase (A9M3Z7; by sequence model)
- Neisseria meningitidis serogroup C / serotype 2a (strain ATCC 700532 / DSM 15464 / FAM18): dcd, dCTP deaminase (A1KT90; by sequence model)
- Nitratiruptor sp. (strain SB155-2): dcd, dCTP deaminase (A6Q5J3; by sequence model)
- Nitrosococcus oceani (strain ATCC 19707 / BCRC 17464 / JCM 30415 / NCIMB 11848 / C-107): dcd, dCTP deaminase (Q3JBW4; by sequence model)
- Nitrosomonas europaea (strain ATCC 19718 / CIP 103999 / KCTC 2705 / NBRC 14298): dcd, dCTP deaminase (Q820Q1; by sequence model)
- Nitrosomonas eutropha (strain DSM 101675 / C91 / Nm57): dcd, dCTP deaminase (Q0AES7; by sequence model)
- Nitrosospira multiformis (strain ATCC 25196 / NCIMB 11849 / C 71): dcd, dCTP deaminase (Q2Y7L1; by sequence model)
- Novosphingobium aromaticivorans (strain ATCC 700278 / DSM 12444 / CCUG 56034 / CIP 105152 / NBRC 16084 / F199): dcd, dCTP deaminase (Q2GC28; by sequence model)
- Orientia tsutsugamushi (strain Boryong) (Rickettsia tsutsugamushi): dcd, dCTP deaminase (A5CFN1; by sequence model)
- Orientia tsutsugamushi (strain Ikeda) (Rickettsia tsutsugamushi): dcd, dCTP deaminase (B3CUK6; by sequence model)
- Paraburkholderia phymatum (strain DSM 17167 / CIP 108236 / LMG 21445 / STM815) (Burkholderia phymatum): dcd, dCTP deaminase (B2JEP7; by sequence model)
- Paraburkholderia phytofirmans (strain DSM 17436 / LMG 22146 / PsJN) (Burkholderia phytofirmans): dcd, dCTP deaminase (B2T181; by sequence model)
- Paraburkholderia xenovorans (strain LB400): dcd, dCTP deaminase (Q143I2; by sequence model)
- Paracidovorax citrulli (strain AAC00-1) (Acidovorax citrulli): dcd, dCTP deaminase (A1TL98; by sequence model)
- Paramagnetospirillum magneticum (strain ATCC 700264 / AMB-1) (Magnetospirillum magneticum): dcd, dCTP deaminase (Q2W744; by sequence model)
- Pasteurella multocida (strain Pm70): dcd, dCTP deaminase (P57891; by sequence model)
- Pectobacterium atrosepticum (strain SCRI 1043 / ATCC BAA-672) (Erwinia carotovora subsp. atroseptica): dcd, dCTP deaminase (Q6D7B3; by sequence model)
- Pectobacterium carotovorum subsp. carotovorum (strain PC1): dcd, dCTP deaminase (C6DCI7; by sequence model)
- Pelagibacter ubique (strain HTCC1062): dcd, dCTP deaminase (Q4FNE5; by sequence model)
- Photorhabdus laumondii subsp. laumondii (strain DSM 15139 / CIP 105565 / TT01) (Photorhabdus luminescens subsp. laumondii): dcd, dCTP deaminase (Q7N6J3; by sequence model)
- Polaromonas sp. (strain JS666 / ATCC BAA-500): dcd, dCTP deaminase (Q12DD9; by sequence model)
- Pongo abelii (Sumatran orangutan) (Pongo pygmaeus abelii): CDADC1, dCTP deaminase (Q5RAX4; physiological direction left-to-right; by similarity)
- Proteus mirabilis (strain HI4320): dcd, dCTP deaminase (B4ESY9; by sequence model)
- Protochlamydia amoebophila (strain UWE25): dcd, dCTP deaminase (Q6MCL7; by sequence model)
- Pseudoalteromonas atlantica (strain T6c / ATCC BAA-1087): dcd, dCTP deaminase (Q15UL9; by sequence model)
- Pseudoalteromonas translucida (strain TAC 125): dcd, dCTP deaminase (Q3IL08; by sequence model)
- Pseudomonas aeruginosa (strain ATCC 15692 / DSM 22644 / CIP 104116 / JCM 14847 / LMG 12228 / 1C / PRS 101 / PAO1): dcd, dCTP deaminase (Q9HYC9; by sequence model)
- Pseudomonas aeruginosa (strain LESB58): dcd, dCTP deaminase (B7UWK0; by sequence model)
- Pseudomonas aeruginosa (strain UCBPP-PA14): dcd, dCTP deaminase (Q02QW9; by sequence model)
- Pseudomonas fluorescens (strain Pf0-1): dcd, dCTP deaminase (Q3KH11; by sequence model)
- Pseudomonas fluorescens (strain SBW25): dcd, dCTP deaminase (C3K710; by sequence model)
- Pseudomonas paraeruginosa (strain DSM 24068 / PA7) (Pseudomonas aeruginosa (strain PA7)): dcd, dCTP deaminase (A6V1U5; by sequence model)
- Pseudomonas putida (strain ATCC 47054 / DSM 6125 / CFBP 8728 / NCIMB 11950 / KT2440): dcd, dCTP deaminase (Q88NV4; by sequence model)
- Pseudomonas putida (strain ATCC 700007 / DSM 6899 / JCM 31910 / BCRC 17059 / LMG 24140 / F1): dcd, dCTP deaminase (A5VZJ1; by sequence model)
- Pseudomonas putida (strain GB-1): dcd, dCTP deaminase (B0KUD5; by sequence model)
- Pseudomonas putida (strain W619): dcd, dCTP deaminase (B1J1A3; by sequence model)
- Pseudomonas savastanoi pv. phaseolicola (strain 1448A / Race 6) (Pseudomonas syringae pv. phaseolicola (strain 1448A / Race 6)): dcd, dCTP deaminase (Q48LT4; by sequence model)
- Pseudomonas syringae pv. syringae (strain B728a): dcd, dCTP deaminase (Q4ZPK9; by sequence model)
- Pseudomonas syringae pv. tomato (strain ATCC BAA-871 / DC3000): dcd, dCTP deaminase (Q87XN2; by sequence model)
- Psychrobacter arcticus (strain DSM 17307 / VKM B-2377 / 273-4): dcd, dCTP deaminase (Q4FRT5; by sequence model)
- Psychrobacter cryohalolentis (strain ATCC BAA-1226 / DSM 17306 / VKM B-2378 / K5): dcd, dCTP deaminase (Q1QAD8; by sequence model)
- Psychrobacter sp. (strain PRwf-1): dcd, dCTP deaminase (A5WG49; by sequence model)
- Psychromonas ingrahamii (strain DSM 17664 / CCUG 51855 / 37): dcd, dCTP deaminase (A1SSZ3; by sequence model)
- Pyrobaculum aerophilum (strain ATCC 51768 / DSM 7523 / JCM 9630 / CIP 104966 / NBRC 100827 / IM2): dcd, dCTP deaminase (Q8ZW23; by sequence model)
- Pyrobaculum arsenaticum (strain DSM 13514 / JCM 11321 / PZ6): dcd, dCTP deaminase (A4WMK4; by sequence model)
- Pyrobaculum calidifontis (strain DSM 21063 / JCM 11548 / VA1): dcd, dCTP deaminase (A3MUX9; by sequence model)
- Pyrobaculum islandicum (strain DSM 4184 / JCM 9189 / GEO3): dcd, dCTP deaminase (A1RVJ1; by sequence model)
- Pyrobaculum neutrophilum (strain DSM 2338 / JCM 9278 / NBRC 100436 / V24Sta) (Thermoproteus neutrophilus): dcd, dCTP deaminase (B1Y8Z1; by sequence model)
- Pyrococcus abyssi (strain GE5 / Orsay): dcd, dCTP deaminase (Q9UXS8; by sequence model)
- Pyrococcus furiosus (strain ATCC 43587 / DSM 3638 / JCM 8422 / Vc1): dcd, dCTP deaminase (Q8X251; by sequence model)
- Pyrococcus horikoshii (strain ATCC 700860 / DSM 12428 / JCM 9974 / NBRC 100139 / OT-3): dcd, dCTP deaminase (O57706; by sequence model)
- Ralstonia nicotianae (strain ATCC BAA-1114 / GMI1000) (Ralstonia solanacearum): dcd, dCTP deaminase (Q8XWV4; by sequence model)
- Ralstonia pickettii (strain 12J): dcd, dCTP deaminase (B2UA12; by sequence model)
- Rhizorhabdus wittichii (strain DSM 6014 / CCUG 31198 / JCM 15750 / NBRC 105917 / EY 4224 / RW1) (Sphingomonas wittichii): dcd, dCTP deaminase (A5VDM8; by sequence model)
- Rhodopirellula baltica (strain DSM 10527 / NCIMB 13988 / SH1): dcd, dCTP deaminase (Q7UU94; by sequence model)
- Rhodospirillum centenum (strain ATCC 51521 / SW): dcd, dCTP deaminase (B6INF8; by sequence model)
- Rhodospirillum rubrum (strain ATCC 11170 / ATH 1.1.1 / DSM 467 / LMG 4362 / NCIMB 8255 / S1): dcd, dCTP deaminase (Q2RQK4; by sequence model)
- Rickettsia africae (strain ESF-5): dcd, dCTP deaminase (C3PMB0; by sequence model)
- Rickettsia akari (strain Hartford): dcd, dCTP deaminase (A8GM16; by sequence model)
- Rickettsia bellii (strain OSU 85-389): dcd, dCTP deaminase (A8GUI6; by sequence model)
- Rickettsia bellii (strain RML369-C): dcd, dCTP deaminase (Q1RGY6; by sequence model)
- Rickettsia canadensis (strain McKiel): dcd, dCTP deaminase (A8EXD6; by sequence model)
- Rickettsia conorii (strain ATCC VR-613 / Malish 7): dcd, dCTP deaminase (Q92JG8; by sequence model)
- Rickettsia felis (strain ATCC VR-1525 / URRWXCal2) (Rickettsia azadi): dcd, dCTP deaminase (Q4UNF3; by sequence model)
- Rickettsia peacockii (strain Rustic): dcd, dCTP deaminase (C4K188; by sequence model)
- Rickettsia prowazekii (strain Madrid E): dcd, dCTP deaminase (Q9ZE77; by sequence model)
- Rickettsia rickettsii (strain Sheila Smith): dcd, dCTP deaminase (A8GQN3; by sequence model)
- Rickettsia typhi (strain ATCC VR-144 / Wilmington): dcd, dCTP deaminase (Q68XU3; by sequence model)
- Roseiflexus castenholzii (strain DSM 13941 / HLO8): dcd, dCTP deaminase (A7NGH6; by sequence model)
- Saccharolobus solfataricus (strain ATCC 35092 / DSM 1617 / JCM 11322 / P2) (Sulfolobus solfataricus): dcd, dCTP deaminase (Q980T7; by sequence model)
- Saccharophagus degradans (strain 2-40 / ATCC 43961 / DSM 17024): dcd, dCTP deaminase (Q21I23; by sequence model)
- Salmonella agona (strain SL483): dcd, dCTP deaminase (B5EXU9; by sequence model)
- Salmonella arizonae (strain ATCC BAA-731 / CDC346-86 / RSK2980): dcd, dCTP deaminase (A9MKX9; by sequence model)
- Salmonella choleraesuis (strain SC-B67): dcd, dCTP deaminase (Q57MN2; by sequence model)
- Salmonella dublin (strain CT_02021853): dcd, dCTP deaminase (B5FMU0; by sequence model)
- Salmonella enteritidis PT4 (strain P125109): dcd, dCTP deaminase (B5R0B4; by sequence model)
- Salmonella gallinarum (strain 287/91 / NCTC 13346): dcd, dCTP deaminase (B5RBW2; by sequence model)
- Salmonella heidelberg (strain SL476): dcd, dCTP deaminase (B4T9T3; by sequence model)
- Salmonella newport (strain SL254): dcd, dCTP deaminase (B4SX92; by sequence model)
- Salmonella paratyphi A (strain AKU_12601): dcd, dCTP deaminase (B5BF74; by sequence model)
- Salmonella paratyphi A (strain ATCC 9150 / SARB42): dcd, dCTP deaminase (Q5PDX5; by sequence model)
- Salmonella paratyphi B (strain ATCC BAA-1250 / SPB7): dcd, dCTP deaminase (A9N7M1; by sequence model)
- Salmonella paratyphi C (strain RKS4594): dcd, dCTP deaminase (C0Q1G1; by sequence model)
- Salmonella schwarzengrund (strain CVM19633): dcd, dCTP deaminase (B4TNH8; by sequence model)
- Salmonella typhi: dcd, dCTP deaminase (P63906; by sequence model)
- Salmonella typhimurium (strain LT2 / SGSC1412 / ATCC 700720): dcd, dCTP deaminase (P63905; by sequence model)
- Serratia proteamaculans (strain 568): dcd, dCTP deaminase (A8GC41; by sequence model)
- Shewanella amazonensis (strain ATCC BAA-1098 / SB2B): dcd, dCTP deaminase (A1S795; by sequence model)
- Shewanella baltica (strain OS155 / ATCC BAA-1091): dcd, dCTP deaminase (A3D5E2; by sequence model)
- Shewanella baltica (strain OS185): dcd, dCTP deaminase (A6WP53; by sequence model)
- Shewanella baltica (strain OS195): dcd, dCTP deaminase (A9L4F3; by sequence model)
- Shewanella baltica (strain OS223): dcd, dCTP deaminase (B8E961; by sequence model)
- Shewanella frigidimarina (strain NCIMB 400): dcd, dCTP deaminase (Q081H6; by sequence model)
- Shewanella loihica (strain ATCC BAA-1088 / PV-4): dcd, dCTP deaminase (A3QD95; by sequence model)
- Shewanella oneidensis (strain ATCC 700550 / JCM 31522 / CIP 106686 / LMG 19005 / NCIMB 14063 / MR-1): dcd, dCTP deaminase (Q8EDX5; by sequence model)
- Shewanella putrefaciens (strain CN-32 / ATCC BAA-453): dcd, dCTP deaminase (A4Y7K5; by sequence model)
- Shewanella sp. (strain ANA-3): dcd, dCTP deaminase (A0KW27; by sequence model)
- Shewanella sp. (strain MR-4): dcd, dCTP deaminase (Q0HJN3; by sequence model)
- Shewanella sp. (strain MR-7): dcd, dCTP deaminase (Q0HVX9; by sequence model)
- Shewanella sp. (strain W3-18-1): dcd, dCTP deaminase (A1RIY3; by sequence model)
- Shigella boydii serotype 18 (strain CDC 3083-94 / BS512): dcd, dCTP deaminase (B2TYB7; by sequence model)
- Shigella boydii serotype 4 (strain Sb227): dcd, dCTP deaminase (Q323E8; by sequence model)
- Shigella dysenteriae serotype 1 (strain Sd197): dcd, dCTP deaminase (Q32EH3; by sequence model)
- Shigella flexneri: dcd, dCTP deaminase (Q83QZ5; by sequence model)
- Shigella flexneri serotype 5b (strain 8401): dcd, dCTP deaminase (Q0T366; by sequence model)
- Shigella sonnei (strain Ss046): dcd, dCTP deaminase (Q3Z0D8; by sequence model)
- Sodalis glossinidius (strain morsitans): dcd, dCTP deaminase (Q2NUC6; by sequence model)
- Sphingopyxis alaskensis (strain DSM 13593 / LMG 18877 / RB2256) (Sphingomonas alaskensis): dcd, dCTP deaminase (Q1GV40; by sequence model)
- Staphylothermus marinus (strain ATCC 43588 / DSM 3639 / JCM 9404 / F1): dcd, dCTP deaminase (A3DNG5; by sequence model)
- Stenotrophomonas maltophilia (strain K279a): dcd, dCTP deaminase (B2FP14; by sequence model)
- Stenotrophomonas maltophilia (strain R551-3): dcd, dCTP deaminase (B4SQX4; by sequence model)
- Sulfolobus acidocaldarius (strain ATCC 33909 / DSM 639 / JCM 8929 / NBRC 15157 / NCIMB 11770): dcd, dCTP deaminase (Q4JAM0; by sequence model)
- Sulfurisphaera tokodaii (strain DSM 16993 / JCM 10545 / NBRC 100140 / 7) (Sulfolobus tokodaii): dcd, dCTP deaminase (Q976G3; by sequence model)
- Sulfurovum sp. (strain NBC37-1): dcd, dCTP deaminase (A6Q6E1; by sequence model)
- Teredinibacter turnerae (strain ATCC 39867 / T7901): dcd, dCTP deaminase (C5BNH5; by sequence model)
- Thermococcus gammatolerans (strain DSM 15229 / JCM 11827 / EJ3): dcd, dCTP deaminase (C5A430; by sequence model)
- Thermococcus kodakarensis (strain ATCC BAA-918 / JCM 12380 / KOD1) (Pyrococcus kodakaraensis (strain KOD1)): dcd, dCTP deaminase (Q5JH10; by sequence model)
- Thermococcus sibiricus (strain DSM 12597 / MM 739): dcd, dCTP deaminase (C6A1F7; by sequence model)
- Thermomicrobium roseum (strain ATCC 27502 / DSM 5159 / P-2): dcd, dCTP deaminase (B9KYK0; by sequence model)
- Thermoplasma acidophilum (strain ATCC 25905 / DSM 1728 / JCM 9062 / NBRC 15155 / AMRC-C165): dcd, dCTP deaminase (Q9HKK0; by sequence model)
- Thioalkalivibrio sulfidiphilus (strain HL-EbGR7): dcd, dCTP deaminase (B8GMA8; by sequence model)
- Thiobacillus denitrificans (strain ATCC 25259 / T1): dcd, dCTP deaminase (Q3SH29; by sequence model)
- Tolumonas auensis (strain DSM 9187 / NBRC 110442 / TA 4): dcd, dCTP deaminase (C4LEX2; by sequence model)
- Variovorax paradoxus (strain S110): dcd, dCTP deaminase (C5CV58; by sequence model)
- Wigglesworthia glossinidia brevipalpis: dcd, dCTP deaminase (Q8D218; by sequence model)
- Wolbachia pipientis subsp. Culex pipiens (strain wPip): dcd, dCTP deaminase (B3CNH7; by sequence model)
- Wolbachia pipientis wMel: dcd, dCTP deaminase (Q73I07; by sequence model)
- Wolbachia sp. subsp. Brugia malayi (strain TRS): dcd, dCTP deaminase (Q5GSZ3; by sequence model)
- Wolbachia sp. subsp. Drosophila simulans (strain wRi): dcd, dCTP deaminase (C0R2R5; by sequence model)
- Wolinella succinogenes (strain ATCC 29543 / DSM 1740 / CCUG 13145 / JCM 31913 / LMG 7466 / NCTC 11488 / FDC 602W) (Vibrio succinogenes): dcd, dCTP deaminase (Q7M9A0; by sequence model)
- Xanthomonas campestris pv. campestris (strain 8004): dcd, dCTP deaminase (Q4UWF9; by sequence model)
- Xanthomonas campestris pv. campestris (strain ATCC 33913 / DSM 3586 / NCPPB 528 / LMG 568 / P 25): dcd, dCTP deaminase (Q8P7P1; by sequence model)
- Xanthomonas campestris pv. campestris (strain B100): dcd, dCTP deaminase (B0RR56; by sequence model)
- Xanthomonas citri pv. citri (strain 306): dcd, dCTP deaminase (Q8PJ05; by sequence model)
- Xanthomonas euvesicatoria pv. vesicatoria (strain 85-10) (Xanthomonas campestris pv. vesicatoria): dcd, dCTP deaminase (Q3BRJ0; by sequence model)
- Xanthomonas oryzae pv. oryzae (strain KACC10331 / KXO85): dcd, dCTP deaminase (Q5GXN9; by sequence model)
- Xanthomonas oryzae pv. oryzae (strain MAFF 311018): dcd, dCTP deaminase (Q2P0R9; by sequence model)
- Xanthomonas oryzae pv. oryzae (strain PXO99A): dcd, dCTP deaminase (B2SWC5; by sequence model)
- Xylella fastidiosa (strain 9a5c): dcd, dCTP deaminase (Q9PFB6; by sequence model)
- Xylella fastidiosa (strain M12): dcd, dCTP deaminase (B0U5C4; by sequence model)
- Xylella fastidiosa (strain M23): dcd, dCTP deaminase (B2I9E4; by sequence model)
- Xylella fastidiosa (strain Temecula1 / ATCC 700964): dcd, dCTP deaminase (Q87AD1; by sequence model)
- Yersinia enterocolitica serotype O:8 / biotype 1B (strain NCTC 13174 / 8081): dcd, dCTP deaminase (A1JTX3; by sequence model)
- Yersinia pestis: dcd, dCTP deaminase (Q8ZFZ8; by sequence model)
- Yersinia pestis (strain Pestoides F): dcd, dCTP deaminase (A4TKM6; by sequence model)
- Yersinia pestis bv. Antiqua (strain Angola): dcd, dCTP deaminase (A9R2M4; by sequence model)
- Yersinia pestis bv. Antiqua (strain Antiqua): dcd, dCTP deaminase (Q1C9T5; by sequence model)
- Yersinia pestis bv. Antiqua (strain Nepal516): dcd, dCTP deaminase (Q1CGU7; by sequence model)
- Yersinia pseudotuberculosis serotype I (strain IP32953): dcd, dCTP deaminase (Q66C69; by sequence model)
- Yersinia pseudotuberculosis serotype IB (strain PB1/+): dcd, dCTP deaminase (B2JZK6; by sequence model)
- Yersinia pseudotuberculosis serotype O:1b (strain IP 31758): dcd, dCTP deaminase (A7FJJ3; by sequence model)
- Yersinia pseudotuberculosis serotype O:3 (strain YPIII): dcd, dCTP deaminase (B1JPY5; by sequence model)

Literature: PMID:15539408, PMID:4976547, PMID:357902
